SARS-CoV-2 infection leading to hyperinflammation
Adverse outcome pathway 406, AOP-Wiki. Short name: SARS-CoV2 to hyperinflammation

Events in order:
1. Molecular initiating event: Binding to ACE2 [molecular level]
2. Key event: SARS-CoV-2 cell entry [cellular level]
3. Key event: Increased SARS-CoV-2 production [cellular level]
4. Key event: Diminished protective oxidative stress response [cellular level]
5. Key event: NLRP3 inflammasome activity, increased [molecular level]
6. Adverse outcome: Hyperinflammation [tissue level]

Causal links:
- Binding to ACE2 -> SARS-CoV-2 cell entry (adjacent)
- SARS-CoV-2 cell entry -> Increased SARS-CoV-2 production (adjacent)
- Increased SARS-CoV-2 production -> Diminished protective oxidative stress response (adjacent)
- Diminished protective oxidative stress response -> NLRP3 inflammasome activity, increased (adjacent)
- NLRP3 inflammasome activity, increased -> Hyperinflammation (adjacent)

Background:
Attempts to understand molecular mechanisms of COVID-10 pathogenesis lead to several studies linking COVID-19 severity to oxidative stress in infected tissues (Bakadia, Boni et al. 2021, Mehri, Rahbar et al. 2021, Pincemail, Cavalier et al. 2021). In parallel, the antioxidant defensive mechanisms were lowered in COVID-19 patients (Pincemail, Cavalier et al. 2021). Reactive oxygen species (ROS) and oxidative stress are known to activate inflammasomes (Cruz, Rinna et al. 2007, Martinon 2010, Kauppinen, Niskanen et al. 2012, Abderrazak, Syrovets et al. 2015). Inflammasomes are critical components of innate immune system that induce secretion of pro-inflammatory cytokines such as IL1B and IL18 upon activation (Martinon, Burns et al. 2002, Kelley, Jeltema et al. 2019). In the study by Lage and colleagues, aberrant levels of oxidative stress hallmarks (such as mitochondrial superoxide and lipid peroxidation) with concomitant NLRP3 inflammasome activation and IL1B secretion were observed in monocytes of COVID-19 patients (Lage, Amaral et al. 2021). Since the outbreak of pandemics, several review articles postulated the involvement of oxidative stress and inflammasome activation in COVID-19 pathology (Beltrán-García, Osca-Verdegal et al. 2020, Derouiche 2020, Shah 2020) however the causality of ROS in the inflammasome activation in the context of COVID-19 infection is not very clear.

Evidence for chemical initiation (Binding to ACE2):
Receptor recognition is an essential determinant of molecular level in this AOP. ACE2 was reported as an entry receptor for SARS-CoV-2. The viral entry process is mediated by the envelope-embedded surface-located spike (S) glycoprotein. Jun Lan and Walls, A.C et al (Nature 581, 215–220; Cell 180, 281–292) demonstrated a critical initial step of infection at the molecular level from the interaction of ACE2 and S protein. ACE2 has shown that receptor binding affinity to S protein is nM range. To elucidate the interaction between the SARS-CoV-2 RBD and ACE2 at a higher resolution, they also determined the structure of the SARS-CoV-2 RBD–ACE2 complex using X-ray crystallography. The expression and distribution of the ACE2 in human body may indicate the potential infection of SARS-CoV-2. Through the developed single-cell RNA sequencing (scRNA-Seq) technique and single-cell transcriptomes based on the public database, researchers analyzed the ACE2 RNA expression profile at single-cell resolution. High ACE2 expression was identified in type II alveolar cells (Zou, X. et al. Front. Med.2020)
SARS-CoV-2 belongs to the Coronaviridae family, which includes evolutionary related enveloped (+) strand RNA viruses of vertebrates, such as seasonal common coronaviruses, SARS-CoV and CoV-NL63, SARS-CoV (Kim Young Jun et al)
Human viruses strains | Genus | Major cell receptor | First report | Animal reservoir | Intermediate host | Pathology | Diagnostic test | Evidence
HCoV-NL63 | Alphacoronavirus | ACE2 | 2004 | Bat | Unknown | Mild respiratory tract illness | RT-PCR, IF, ELISA, WB | Strong
SARS-CoV | Betacoronavirus | ACE2 | 2003 | Bat | Pangolin | Severe acute respiratory syndrome | RT-PCR, IF, ELISA, WB | Strong
SARS-CoV-2 | Betacoronavirus | ACE2 | 2020 | Bat | Pangolin | Severe acute respiratory syndrome | RT-PCR, IF, ELISA, WB | Strong

References:
Abderrazak, A., T. Syrovets, D. Couchie, K. El Hadri, B. Friguet, T. Simmet and M. Rouis (2015). "NLRP3 inflammasome: from a danger signal sensor to a regulatory node of oxidative stress and inflammatory diseases." Redox Biol 4: 296-307.
Bakadia, B. M., B. O. O. Boni, A. A. Q. Ahmed and G. Yang (2021). "The impact of oxidative stress damage induced by the environmental stressors on COVID-19." Life Sci 264: 118653.
Beltrán-García, J., R. Osca-Verdegal, F. V. Pallardó, J. Ferreres, M. Rodríguez, S. Mulet, F. Sanchis-Gomar, N. Carbonell and J. L. García-Giménez (2020). "Oxidative Stress and Inflammation in COVID-19-Associated Sepsis: The Potential Role of Anti-Oxidant Therapy in Avoiding Disease Progression." Antioxidants (Basel) 9(10).
Cruz, C. M., A. Rinna, H. J. Forman, A. L. Ventura, P. M. Persechini and D. M. Ojcius (2007). "ATP activates a reactive oxygen species-dependent oxidative stress response and secretion of proinflammatory cytokines in macrophages." J Biol Chem 282(5): 2871-2879.
Derouiche, S. (2020). "Oxidative Stress Associated with SARS-Cov-2 (COVID-19) Increases the Severity of the Lung Disease - A Systematic Review." Journal of Infectious Diseases and Epidemiology.
Kauppinen, A., H. Niskanen, T. Suuronen, K. Kinnunen, A. Salminen and K. Kaarniranta (2012). "Oxidative stress activates NLRP3 inflammasomes in ARPE-19 cells--implications for age-related macular degeneration (AMD)." Immunol Lett 147(1-2): 29-33.
Kelley, N., D. Jeltema, Y. Duan and Y. He (2019). "The NLRP3 Inflammasome: An Overview of Mechanisms of Activation and Regulation." Int J Mol Sci 20(13).
Lage, S. L., E. P. Amaral, K. L. Hilligan, E. Laidlaw, A. Rupert, S. Namasivayan, J. Rocco, F. Galindo, A. Kellogg, P. Kumar, R. Poon, G. W. Wortmann, J. P. Shannon, H. D. Hickman, A. Lisco, M. Manion, A. Sher and I. Sereti (2021). "Persistent Oxidative Stress and Inflammasome Activation in CD14(high)CD16(-) Monocytes From COVID-19 Patients." Front Immunol 12: 799558.
Martinon, F. (2010). "Signaling by ROS drives inflammasome activation." Eur J Immunol 40(3): 616-619.
Martinon, F., K. Burns and J. Tschopp (2002). "The inflammasome: a molecular platform triggering activation of inflammatory caspases and processing of proIL-beta." Mol Cell 10(2): 417-426.
Mehri, F., A. H. Rahbar, E. T. Ghane, B. Souri and M. Esfahani (2021). "Changes in oxidative markers in COVID-19 patients." Arch Med Res 52(8): 843-849.
Pincemail, J., E. Cavalier, C. Charlier, J. P. Cheramy-Bien, E. Brevers, A. Courtois, M. Fadeur, S. Meziane, C. L. Goff, B. Misset, A. Albert, J. O. Defraigne and A. F. Rousseau (2021). "Oxidative Stress Status in COVID-19 Patients Hospitalized in Intensive Care Unit for Severe Pneumonia. A Pilot Study." Antioxidants (Basel) 10(2).
Shah, A. (2020). "Novel Coronavirus-Induced NLRP3 Inflammasome Activation: A Potential Drug Target in the Treatment of COVID-19." Front Immunol 11: 1021.